1,6-anhydro-N-acetylmuramate degradation in Shewanella baltica (strain OS155 / ATCC BAA-1091)

Class: Amino-sugar metabolism

Member: Anhydro-N-acetylmuramic acid kinase, gene anmK (Sbal_1168), UniProt A3D1S4, EC 2.7.1.170
  1,6-anhydro-N-acetyl-beta-muramate + ATP + H2O = N-acetyl-D-muramate 6-phosphate + ADP + H(+) [RHEA:24952]
  Function: Catalyzes the specific phosphorylation of 1,6-anhydro-N-acetylmuramic acid (anhMurNAc) with the simultaneous cleavage of the 1,6-anhydro ring, generating MurNAc-6-P. Is required for the utilization of anhMurNAc either imported from the medium or derived from its own cell wall murein, and thus plays a role in cell wall recycling.
  Evidence for the pathway: by sequence model
